Curated chemical-gene interactions, Comparative Toxicogenomics Database
Organism: Homo sapiens

The compound results in increased activity of protein:
- ADRB2 (PMID 34601065)

Effects on cell and tissue processes:
- [the compound results in increased activity of ADRB2 protein] which results in increased positive regulation of CREB transcription factor activity, in HEK293 Cells (PMID 34601065)
- the compound results in increased regulation of heart rate, in Cardiovascular System (PMID 6706438)
- the compound results in increased vasodilation, in Cardiovascular System (PMID 6706438)

Compound: pirbuterol (MeSH C009118)
